Compound: Sodium 2-O-L-rhamnopyranosyl-4-deoxy-alpha-L-threo-hex-4-eno-pyranosiduronate
KEGG compound C08241
Also called: Lepidimoide

## Properties
* Formula: C12H17O10. Na
* Exact mass: 344.0719
* Mol weight: 344.25

## Cross-references
* CAS: 145039-76-5
* PubChem: 10440
* KNApSAcK: C00001138
* NIKKAJI: J674.578D
